Regulon: DVU2359 regulon
Species: Desulfovibrio vulgaris Hildenborough
Database: RegPrecise 3
Regulator family: Fis
Regulator locus tag: DVU2359
Regulog: DVU2359 - Desulfovibrionales
Regulator type: Transcription factor
Regulation mode: activator
Size: 1 genes in 1 operons
Method: comparative genomics reconstruction; positions are relative to the first gene's start codon

Regulated operons:
Operon DVU2357
  Sites: CCGCGAAATTTCGTAA at -539 (score 4.7); TAACGATATATCGCTA at -526 (score 5.6); TGACGACATGTCGTCA at -509 (score 5.4)
  DVU2357: metal dependent phosphohydrolase
